Pathway: coenzyme A biosynthesis
Organism: Saccharomyces cerevisiae (strain ATCC 204508 / S288c) (Baker's yeast)

Class: Cofactor biosynthesis

Sub-pathway: CoA from (R)-pantothenate
Step 1 of 5: Pantothenate kinase CAB1, gene CAB1 (YDR531W), UniProt Q04430, EC 2.7.1.33
  (R)-pantothenate + ATP = (R)-4'-phosphopantothenate + ADP + H(+) [RHEA:16373] PMID:19266201
  Regulation: Regulated by feedback inhibition by malonyl-CoA.
  Location: Cytoplasm. Nucleus
  Function: Plays a role in the physiological regulation of the intracellular CoA concentration.
  Evidence for the pathway: curator inference (PMID:19266201)
Step 2 of 5: Phosphopantothenate--cysteine ligase CAB2, gene CAB2 (YIL083C), UniProt P40506, EC 6.3.2.5
  (R)-4'-phosphopantothenate + L-cysteine + CTP = N-[(R)-4-phosphopantothenoyl]-L-cysteine + CMP + diphosphate + H(+) [RHEA:19397]
  Location: Cytoplasm. Nucleus
  Function: Catalyzes the first step in the biosynthesis of coenzyme A from vitamin B5, where cysteine is conjugated to 4'-phosphopantothenate to form 4-phosphopantothenoylcysteine.
Step 5 of 5: Dephospho-CoA kinase CAB5, gene CAB5 (YDR196C), UniProt Q03941, EC 2.7.1.24
  3'-dephospho-CoA + ATP = ADP + CoA + H(+) [RHEA:18245]
  Location: Endoplasmic reticulum. Mitochondrion. Nucleus
  Function: Catalyzes the phosphorylation of the 3'-hydroxyl group of dephosphocoenzyme A to form coenzyme A.
